Oleoresin biosynthesis in Picea glauca (White spruce) (Pinus glauca)

Class: Terpene metabolism

Member: Carene synthase, chloroplastic, gene 3CAR, UniProt C7ASI9, EC 4.2.3.107
  (2E)-geranyl diphosphate = (+)-car-3-ene + diphosphate [RHEA:32539]
  Cofactors: Mg(2+), Mn(2+)
  Location: Plastid, chloroplast
  Function: Terpene synthase (TPS) involved in defensive oleoresin formation in conifers in response to insect attack or other injury.
Member: 1,8-cineole synthase, chloroplastic, gene TPS-Cin, UniProt F2XFA2, EC 4.2.3.108
  (2E)-geranyl diphosphate + H2O = 1,8-cineole + diphosphate [RHEA:32543] PMID:21385377
  Cofactors: Mg(2+), Mn(2+)
  Location: Plastid, chloroplast
  Evidence for the pathway: experimental (PMID:21385377)
Member: Alpha-humulene synthase, gene TPS-Hum, UniProt F2XF97, EC 4.2.3.104
  (2E,6E)-farnesyl diphosphate = alpha-humulene + diphosphate [RHEA:31895] PMID:21385377
  Cofactors: Mg(2+), Mn(2+)
  Evidence for the pathway: experimental (PMID:21385377)
Member: (R)-linalool synthase, chloroplastic, gene TPS-Lin, UniProt F2XF93, EC 4.2.3.26
  (2E)-geranyl diphosphate + H2O = (R)-linalool + diphosphate [RHEA:15809] PMID:21385377
  Cofactors: Mg(2+), Mn(2+)
  Location: Plastid, chloroplast
  Evidence for the pathway: experimental (PMID:21385377)
Member: (-)-alpha-pinene synthase 1, chloroplastic, gene TPS-Pin-1, UniProt F2XF95, EC 4.2.3.119, 4.2.3.120
  (2E)-geranyl diphosphate = (1S,5S)-beta-pinene + diphosphate [RHEA:25496] PMID:21385377
  (2E)-geranyl diphosphate = (1S,5S)-alpha-pinene + diphosphate [RHEA:25488] PMID:21385377
  Cofactors: Mg(2+), Mn(2+)
  Location: Plastid, chloroplast
  Function: Terpene synthase (TPS) involved in the biosynthesis of monoterpene natural products included in conifer oleoresin secretions and volatile emissions; these compounds contribute to biotic and abiotic stress defense against herbivores and pathogens (PubMed:21385377). Catalyzes the conversion of (2E)-geranyl diphosphate (GPP) to (1S,5S)-beta-pinene (PubMed:21385377).
  Evidence for the pathway: experimental (PMID:21385377)
Member: (-)-alpha-pinene synthase 2, chloroplastic, gene TPS-Pin-2, UniProt F2XF96, EC 4.2.3.119, 4.2.3.120
  (2E)-geranyl diphosphate = (1S,5S)-beta-pinene + diphosphate [RHEA:25496] PMID:21385377
  (2E)-geranyl diphosphate = (1S,5S)-alpha-pinene + diphosphate [RHEA:25488] PMID:21385377
  Cofactors: Mg(2+), Mn(2+)
  Location: Plastid, chloroplast
  Evidence for the pathway: experimental (PMID:21385377)
